EC 1.1.1.205: IMP dehydrogenase (BRENDA) (part 8 of 15)

Protein in Cryptosporidium parvum: studied in [Pimkin 2009a, Riera 2008, Maurya 2009, Lee 2020, Yu 2019, Omolabi 2021, Juvale 2019]; 56k.02 (Q8T6T2) [Hedstrom 2009, Macpherson 2010, Riera 2011, Johnson 2013, Gorla 2012, Gorla 2013, Kim 2015]
Natural substrates and products in Cryptosporidium parvum: IMP + NAD+ + H2O -> XMP + NADH + H+ [Kim 2015, Lee 2020, Yu 2019, Omolabi 2021, Juvale 2019]
Substrates and products in Cryptosporidium parvum: inosine 5'-phosphate + NAD+ + H2O -> xanthosine 5'-phosphate + NADH + H+ [Pimkin 2009a, Hedstrom 2009]; inosine 5'-phosphate + acetylpyridine adenine dinucleotide + H2O -> xanthosine 5'-phosphate + reduced acetylpyridine adenine dinucleotide [Riera 2008]; inosine 5'-phosphate + NAD+ + H2O -> xanthosine 5'-phosphate + NADH + H+ (IMPDH catalyzes a dehydrogenase reaction and a hydrolysis reaction, a redox step producing NADH and the covalent intermediate E-xanthosine 5'-monophosphate and a hydrolysis step that produces xanthosine 5'-monophosphate. The enzyme toggles between the open conformation required for the dehydrogenase reaction and the closed conformation of the hydrolase reaction by moving a mobile flap into the NAD site. The dehydrogenase and hydrolase reactions display significant differences in the host (Homo sapiens) and parasite (Cryptosporidium parvum) enzymes, in keeping with the phylogenetic and structural divergence of their active sites) [Riera 2008]; inosine 5'-diphosphate + NAD+ + H2O -> xanthosine 5'-diphosphate + NADH + H+ [Riera 2011]; inosine 5'-phosphate + 3-acetylpyridine adenine dinucleotide + H2O -> xanthosine 5'-phosphate + reduced 3-acetylpyridine adenine dinucleotide [Riera 2011]; the enzyme does not hydrolyze oxanosine monophosphate [Yu 2019]
Cofactors in Cryptosporidium parvum: NAD+ [Pimkin 2009a, Riera 2008, Hedstrom 2009, Riera 2011, Lee 2020, Yu 2019, Omolabi 2021, Juvale 2019]; acetylpyridine adenine dinucleotide [Riera 2008]; 3-acetylpyridine adenine dinucleotide [Riera 2011]; NAD+ (cofactor-binding site, modelling, overview) [Kim 2015]
Metals and ions in Cryptosporidium parvum: Na+ has no effect on activity [Hedstrom 2009]
Activators (+) in Cryptosporidium parvum: K+ (the K+ dependence of kcat value derives from the rate of flap closure, which increases by more than 65fold in the presence of K+. When K+ is replaced with a dummy ion, the residues of the K+ binding site relax into ordered secondary structure, creating a barrier to conformational exchange. K+ mobilizes these residues by providing alternate interactions for the main chain carbonyls. So K+ changes the shape of the energy well, shrinking the reaction coordinate by shifting the closed conformation toward the open state) [Riera 2011]
Inhibitors (-) in Cryptosporidium parvum: mizoribine monophosphate [Pimkin 2009a]; Mycophenolic acid [Pimkin 2009a, Lee 2020]; P1-(thiazofurin-5'-yl)-P2-(adenosyl-5'-yl)-alpha,beta-methylene diphosphate [Pimkin 2009a]; ribavirin monophosphate [Pimkin 2009a]; 1H-naphtho[2,3-d]imidazol-2-ylmethyl 4-aminobenzoate (binds in the nicotinamide subsite and does not interact with ADP) [Hedstrom 2009]; 2-[(3-ethyl-4-oxo-3,4-dihydrothieno[3,2-d]pyrimidin-2-yl)sulfanyl]-N-(4-methoxyphenyl)acetamide (antagonizes ADP binding) [Hedstrom 2009]; 6,6'-oxydi(1,4-dihydroquinoxaline-2,3-dione) (binds in the nicotinamide subsite and does not interact with ADP) [Hedstrom 2009]; ADP [Hedstrom 2009]; methyl 3-methyl-2-oxo-1,2-dihydroquinoline-4-carboxylate (antagonizes ADP binding) [Hedstrom 2009]; N-(4-chlorophenyl)-2-phenoxypropanamide (antagonizes ADP binding) [Hedstrom 2009]; N-(4-methoxyphenyl)-2-(3-methyl-4-oxo-3,4-dihydrophthalazin-1-yl)acetamide (binds in the nicotinamide subsite and does not interact with ADP) [Hedstrom 2009]; N-(4-methoxyphenyl)-2-naphthalen-1-ylacetamide (binds in the nicotinamide subsite and does not interact with ADP) [Hedstrom 2009]; N-(4-methoxyphenyl)-2-[2-(1,3-thiazol-4-yl)-1H-benzimidazol-1-yl]acetamide (binds in the nicotinamide subsite and does not interact with ADP) [Hedstrom 2009]; N-[(Z)-(pyridin-3-ylimino)methyl]-2,3-dihydro-1,4-benzodioxine-2-carboxamide [Hedstrom 2009]; tiazofurin [Hedstrom 2009]; 1,2,3-triazole containing ether IMPDH inhibitors, small alkyl group on the alpha-position of the ether is required, with the (R)-enantiomer significantly more active than the (S)-enantiomer. Electron-withdrawing groups in the 3- and/or 4-positions of the pendent phenyl ring are best, and conversion of the quinoline containing inhibitors to quinoline-N-oxides retains inhibitory activity both in the presence and absence of bovine serum albumin [Maurya 2009]; N-(2,3-dichlorophenyl)-2-[2-(1,3-thiazol-2-yl)-1H-benzimidazol-1-yl]acetamide (poor inhibition of human IMPDH2) [Macpherson 2010]; N-(4-bromophenyl)-2-[2-(1,3-thiazol-2-yl)-1H-benzimidazol-1-yl]acetamide (crystallization data. Poor inhibition of human IMPDH2) [Macpherson 2010]; N-(naphthalen-2-yl)-2-[2-(1,3-thiazol-2-yl)-1H-benzimidazol-1-yl]acetamide (poor inhibition of human IMPDH2) [Macpherson 2010]; N-(naphthalen-2-yl)-2-[2-(1,3-thiazol-4-yl)-1H-benzimidazol-1-yl]acetamide (poor inhibition of human IMPDH2) [Macpherson 2010]; NAD+ [Riera 2011]; N-[4-chloro-3-(trifluoromethyl)phenyl]-2-(3-methyl-4-oxo-3,4-dihydrophthalazin-1-yl)acetamide (noncompetitive with respect to NAD+, displays submicromolar activity in a Toxoplasma gondii model of Cryptosporidium parvum infection and displays good stability in mouse liver microsome. No antiparasitic activity is observed in mouse with once per day oral dosing of 250 mg/kg for 7 days) [Johnson 2013]
Inhibitors (-) in Cryptosporidium parvum: 1-(2-[3-[(1E)-N-hydroxyethanimidoyl]phenyl]propan-2-yl)-3-quinolin-7-ylurea (displays high potency against Cryptosporidium parvum IMPDH, more than 1000fold selectivity versus human IMPDH type 2 and good stability in mouse liver microsomes) [Gorla 2012]; 1-(4-chloro-5-nitrocyclohexa-1,5-dien-1-yl)-3-(2-[3-[(1E)-N-hydroxyethanimidoyl]phenyl]propan-2-yl)urea (displays high potency against Cryptosporidium parvum IMPDH, more than 1000fold selectivity versus human IMPDH type 2 and good stability in mouse liver microsomes) [Gorla 2012]; 1-[2-[3-(prop-1-en-2-yl)phenyl]propan-2-yl]-3-quinolin-7-ylurea (displays high potency against Cryptosporidium parvum IMPDH, more than 1000fold selectivity versus human IMPDH type 2 and good stability in mouse liver microsomes) [Gorla 2012]; (2S)-2-[(1-naphthyl)amino]-N-[2-(pyridin-4-yl)-1,3-benzoxazol-5-yl]propanamide (competitive versus NAD+) [Gorla 2013]; (2S)-2-[(3,4-dichlorophenyl)amino]-N-[2-(pyridin-4-yl)-1,3-benzoxazol-5-yl]propanamide (competitive versus NAD+, displays excellent IMPDH inhibitory activity and moderate stability in mouse liver microsomes) [Gorla 2013]; 2-[(3,4-dichlorophenyl)amino]-N-[2-(pyridin-4-yl)-1,3-benzoxazol-5-yl]propanamide (racemic variant, competitive versus NAD+. Compound displays good antiparasitic activity in a Toxoplasma gondii strain that relies on Cryptosporidium parvum IMPDH, EC50 20 nM. No toxicity is observed against four mammalian cells lines) [Gorla 2013]; N-(2-{3-[(1E)-N-(2-aminoethoxy)ethanimidoyl]phenyl}propan-2-yl)-N'-(4-chloro-3-nitrophenyl)urea (an inhibitor with in vivo anticryptosporidial activity, binding structure determination and analysi, P131 contains two aromatic groups, one of which interacts with the hypoxanthine ring of IMP, while the second interacts with the aromatic ring of a tyrosine in the adjacent subunit. In addition, the amine and NO2 moieties bind in hydrated cavities, forming water-mediated hydrogen bonds to the proteins. The oxime group of P131 lies across the hypoxanthine ring of IMP, while the N5 amine forms hydrogen bonds to the main chain carbonyl O atom of Gly212 and N3 of IMP in all of the subunits) [Kim 2015]; N-(4-bromophenyl)-2-[2-(1,3-thiazol-2-yl)-1H-benzimidazol-1-yl]acetamide [Kim 2015, Juvale 2019]; N-(4-chloro-3-methoxyphenyl)-2-(4-oxo[1]benzopyrano[4,3-c]pyrazol-1(4H)-yl)acetamide [Kim 2015, Juvale 2019]; (2E)-N-(4-chlorophenyl)-4-(4-hydroxy-6-methoxy-7-methyl-3-oxo-1,3-dihydro-2-benzofuran-5-yl)but-2-enamide [Lee 2020]
Inhibitors (-) in Cryptosporidium parvum: (4E)-6-(4-hydroxy-6-methoxy-7-methyl-3-oxo-1,3-dihydro-2-benzofuran-5-yl)-4-methyl-N-[4-(trifluoromethyl)phenyl]hex-4-enamide [Lee 2020]; (4E)-N-(2,3-dichlorophenyl)-6-(4-hydroxy-6-methoxy-7-methyl-3-oxo-1,3-dihydro-2-benzofuran-5-yl)-4-methylhex-4-enamide [Lee 2020]; (4E)-N-(3,4-dichlorophenyl)-6-(4-hydroxy-6-methoxy-7-methyl-3-oxo-1,3-dihydro-2-benzofuran-5-yl)-4-methylhex-4-enamide [Lee 2020]; (4E)-N-(4-chloro-3-methoxyphenyl)-6-(4-hydroxy-6-methoxy-7-methyl-3-oxo-1,3-dihydro-2-benzofuran-5-yl)-4-methylhex-4-enamide [Lee 2020]; (4E)-N-(4-chlorophenyl)-6-(4-hydroxy-6-methoxy-7-methyl-3-oxo-1,3-dihydro-2-benzofuran-5-yl)-4-methylhex-4-enamide [Lee 2020]; (4E)-N-(4-chlorophenyl)-6-(4-hydroxy-6-methoxy-7-methyl-3-oxo-1,3-dihydro-2-benzofuran-5-yl)-N,4-dimethylhex-4-enamide [Lee 2020]; (4E)-N-(4-cyanophenyl)-6-(4-hydroxy-6-methoxy-7-methyl-3-oxo-1,3-dihydro-2-benzofuran-5-yl)-4-methylhex-4-enamide [Lee 2020]; (4E)-N-(4-fluorophenyl)-6-(4-hydroxy-6-methoxy-7-methyl-3-oxo-1,3-dihydro-2-benzofuran-5-yl)-4-methylhex-4-enamide [Lee 2020]; (4E)-N-[4-chloro-3-(trifluoromethyl)phenyl]-6-(4,6-dimethoxy-7-methyl-3-oxo-1,3-dihydro-2-benzofuran-5-yl)-4-methylhex-4-enamide [Lee 2020]; (4E)-N-[4-chloro-3-(trifluoromethyl)phenyl]-6-(4-hydroxy-6-methoxy-7-methyl-3-oxo-1,3-dihydro-2-benzofuran-5-yl)-4-methylhex-4-enamide [Lee 2020]; 3-(4-hydroxy-6-methoxy-7-methyl-3-oxo-1,3-dihydro-2-benzofuran-5-yl)propyl (4-chlorophenyl)carbamate [Lee 2020]; N-(4-chlorophenyl)-2-(4-hydroxy-6-methoxy-7-methyl-3-oxo-1,3-dihydro-2-benzofuran-5-yl)acetamide [Lee 2020]; N-(4-chlorophenyl)-4-(4-hydroxy-6-methoxy-7-methyl-3-oxo-1,3-dihydro-2-benzofuran-5-yl)butanamide [Lee 2020]; N-[4-chloro-3-(trifluoromethyl)phenyl]-3-[(1R,2S)-2-[(4-hydroxy-6-methoxy-7-methyl-3-oxo-1,3-dihydro-2-benzofuran-5-yl)methyl]-1-methylcyclopropyl]propanamide [Lee 2020]; N-[4-chloro-3-(trifluoromethyl)phenyl]-3-[(1S,2R)-2-[(4-hydroxy-6-methoxy-7-methyl-3-oxo-1,3-dihydro-2-benzofuran-5-yl)methyl]-1-methylcyclopropyl]propanamide [Lee 2020]; N-[4-chloro-3-(trifluoromethyl)phenyl]-6-(4-hydroxy-6-methoxy-7-methyl-3-oxo-1,3-dihydro-2-benzofuran-5-yl)-4-methylhexanamide [Lee 2020]; GMP [Yu 2019]; oxanosine monophosphate (potent reversible competitive inhibitor) [Yu 2019]; 2-methylquinolin-8-yl 4-methylnaphthalene-1-sulfonate (ZINC58646829) [Omolabi 2021]; 2-oxo-4-(trifluoromethyl)-2H-1-benzopyran-7-yl 5-methylquinoline-8-sulfonate (ZINC46542062) [Omolabi 2021]; 5,6,7,8-tetrahydroquinoxalin-6-yl 8-methylquinoline-5-sulfonate (ZINC89780094) [Omolabi 2021]
Inhibitors (-) in Cryptosporidium parvum: N-(2-[3-[(1E)-N-(2-aminoethoxy)ethanimidoyl]phenyl[propan-2-yl)-N'-(4-chloro-3-nitrophenyl)urea (P131) [Omolabi 2021]; (1H-naphtho[2,3-d]imidazol-2-yl)methyl 4-aminobenzoate [Juvale 2019]; (2R)-2-[(naphthalen-1-yl)oxy]-N-[2-(pyridin-4-yl)-1,3-benzoxazol-5-yl]propanamide (Q21) [Juvale 2019]; 2-[(3-ethyl-4-oxo-3,4-dihydrothieno[3,2-d]pyrimidin-2-yl)sulfanyl]-N-(4-methoxyphenyl)acetamide [Juvale 2019]; 3-(1H-naphtho[2,3-d]imidazol-2-yl)propyl 4-aminobenzoate [Juvale 2019]; 5-([[2-([1,1'-biphenyl]-3-yl)propan-2-yl]carbamoyl]amino)-2-chlorobenzamide [Juvale 2019]; methyl 3-methyl-2-oxo-1,2-dihydroquinoline-4-carboxylate [Juvale 2019]; N-(2-{3-[(1E)-N-(2-aminoethoxy)ethanimidoyl]phenyl}propan-2-yl)-N'-(4-chloro-3-nitrophenyl)urea (P131) [Juvale 2019]; N-(4-chlorophenyl)-2-phenoxypropanamide [Juvale 2019]; N-(4-methoxyphenyl)-2-(3-methyl-4-oxo-3,4-dihydrophthalazin-1-yl)acetamide [Juvale 2019]; N-(4-methoxyphenyl)-2-(naphthalen-1-yl)acetamide [Juvale 2019]; N-(4-methoxyphenyl)-2-[2-(1,3-thiazol-4-yl)-1H-benzimidazol-1-yl]acetamide [Juvale 2019]; N-(naphthalen-2-yl)-2-[2-(1,3-thiazol-4-yl)-1H-benzimidazol-1-yl]acetamide [Juvale 2019]; N-naphthalen-2-yl-N'-[2-[3-(prop-1-en-2-yl)phenyl]propan-2-yl]urea [Juvale 2019]
Ki in Cryptosporidium parvum: 0.0015 mM for P1-(thiazofurin-5'-yl)-P2-(adenosyl-5'-yl)-alpha,beta-methylene diphosphate [Pimkin 2009a]; 0.006 mM for ribavirin monophosphate [Pimkin 2009a]; 0.0115 mM for mizoribine monophosphate [Pimkin 2009a]; 10 mM for Mycophenolic acid [Pimkin 2009a]; 1.5 mM for tiazofurin [Hedstrom 2009]; 42 mM for ADP [Hedstrom 2009]; 0.6 mM for NAD+ (absence of K+, pH 8.0, 25°C) [Riera 2011]; 1.5 mM for NAD+ (presence of 1 mM K+, pH 8.0, 25°C) [Riera 2011]; 4.9 mM for NAD+ (presence of 100 mM K+, pH 8.0, 25°C) [Riera 2011]; 0.0000032 mM for N-[4-chloro-3-(trifluoromethyl)phenyl]-2-(3-methyl-4-oxo-3,4-dihydrophthalazin-1-yl)acetamide (pH not specified in the publication, temperature not specified in the publication) [Johnson 2013]; 0.000016 mM for (4E)-N-[4-chloro-3-(trifluoromethyl)phenyl]-6-(4-hydroxy-6-methoxy-7-methyl-3-oxo-1,3-dihydro-2-benzofuran-5-yl)-4-methylhex-4-enamide (at pH 8.0 and 25°C) [Lee 2020]; 0.000041 mM for (4E)-N-(3,4-dichlorophenyl)-6-(4-hydroxy-6-methoxy-7-methyl-3-oxo-1,3-dihydro-2-benzofuran-5-yl)-4-methylhex-4-enamide (at pH 8.0 and 25°C) [Lee 2020]; 0.000042 mM for (4E)-N-(4-chlorophenyl)-6-(4-hydroxy-6-methoxy-7-methyl-3-oxo-1,3-dihydro-2-benzofuran-5-yl)-4-methylhex-4-enamide (at pH 8.0 and 25°C) [Lee 2020]; 0.000046 mM for (4E)-N-(4-chloro-3-methoxyphenyl)-6-(4-hydroxy-6-methoxy-7-methyl-3-oxo-1,3-dihydro-2-benzofuran-5-yl)-4-methylhex-4-enamide (at pH 8.0 and 25°C) [Lee 2020]; 0.00006 mM for N-[4-chloro-3-(trifluoromethyl)phenyl]-6-(4-hydroxy-6-methoxy-7-methyl-3-oxo-1,3-dihydro-2-benzofuran-5-yl)-4-methylhexanamide (at pH 8.0 and 25°C) [Lee 2020]; 0.000066 mM for N-[4-chloro-3-(trifluoromethyl)phenyl]-3-[(1R,2S)-2-[(4-hydroxy-6-methoxy-7-methyl-3-oxo-1,3-dihydro-2-benzofuran-5-yl)methyl]-1-methylcyclopropyl]propanamide (at pH 8.0 and 25°C) [Lee 2020]; 0.00011 mM for (4E)-N-(4-cyanophenyl)-6-(4-hydroxy-6-methoxy-7-methyl-3-oxo-1,3-dihydro-2-benzofuran-5-yl)-4-methylhex-4-enamide (at pH 8.0 and 25°C) [Lee 2020]; 0.000151 mM for (4E)-6-(4-hydroxy-6-methoxy-7-methyl-3-oxo-1,3-dihydro-2-benzofuran-5-yl)-4-methyl-N-[4-(trifluoromethyl)phenyl]hex-4-enamide (at pH 8.0 and 25°C) [Lee 2020]; 0.00018 mM for (4E)-N-(4-fluorophenyl)-6-(4-hydroxy-6-methoxy-7-methyl-3-oxo-1,3-dihydro-2-benzofuran-5-yl)-4-methylhex-4-enamide (at pH 8.0 and 25°C) [Lee 2020]; 0.000405 mM for 3-(4-hydroxy-6-methoxy-7-methyl-3-oxo-1,3-dihydro-2-benzofuran-5-yl)propyl (4-chlorophenyl)carbamate (at pH 8.0 and 25°C) [Lee 2020]; 0.00045 mM for N-(4-chlorophenyl)-4-(4-hydroxy-6-methoxy-7-methyl-3-oxo-1,3-dihydro-2-benzofuran-5-yl)butanamide (at pH 8.0 and 25°C) [Lee 2020]
Ki in Cryptosporidium parvum: 0.00048 mM for (2E)-N-(4-chlorophenyl)-4-(4-hydroxy-6-methoxy-7-methyl-3-oxo-1,3-dihydro-2-benzofuran-5-yl)but-2-enamide (at pH 8.0 and 25°C) [Lee 2020]; 0.00057 mM for N-[4-chloro-3-(trifluoromethyl)phenyl]-3-[(1S,2R)-2-[(4-hydroxy-6-methoxy-7-methyl-3-oxo-1,3-dihydro-2-benzofuran-5-yl)methyl]-1-methylcyclopropyl]propanamide (at pH 8.0 and 25°C) [Lee 2020]; 0.000681 mM for (4E)-N-(2,3-dichlorophenyl)-6-(4-hydroxy-6-methoxy-7-methyl-3-oxo-1,3-dihydro-2-benzofuran-5-yl)-4-methylhex-4-enamide (at pH 8.0 and 25°C) [Lee 2020]; 0.00087 mM for (4E)-N-(4-chlorophenyl)-6-(4-hydroxy-6-methoxy-7-methyl-3-oxo-1,3-dihydro-2-benzofuran-5-yl)-N,4-dimethylhex-4-enamide (at pH 8.0 and 25°C) [Lee 2020]; 0.0017 mM for (4E)-N-[4-chloro-3-(trifluoromethyl)phenyl]-6-(4,6-dimethoxy-7-methyl-3-oxo-1,3-dihydro-2-benzofuran-5-yl)-4-methylhex-4-enamide (at pH 8.0 and 25°C) [Lee 2020]; 0.0028 mM for N-(4-chlorophenyl)-2-(4-hydroxy-6-methoxy-7-methyl-3-oxo-1,3-dihydro-2-benzofuran-5-yl)acetamide (at pH 8.0 and 25°C) [Lee 2020]; 0.0093 mM for Mycophenolic acid (at pH 8.0 and 25°C) [Lee 2020]; 0.00009 mM for oxanosine monophosphate (at pH 8.0 and 25°C) [Yu 2019]; 0.021 mM for GMP (at pH 8.0 and 25°C) [Yu 2019]
IC50 in Cryptosporidium parvum: 0.000007 mM for N-(naphthalen-2-yl)-2-[2-(1,3-thiazol-4-yl)-1H-benzimidazol-1-yl]acetamide (pH not specified in the publication, temperature not specified in the publication) [Macpherson 2010]; 0.000008 mM for N-(naphthalen-2-yl)-2-[2-(1,3-thiazol-2-yl)-1H-benzimidazol-1-yl]acetamide (pH not specified in the publication, temperature not specified in the publication) [Macpherson 2010]; 0.000018 mM for N-(2,3-dichlorophenyl)-2-[2-(1,3-thiazol-2-yl)-1H-benzimidazol-1-yl]acetamide (pH not specified in the publication, temperature not specified in the publication) [Macpherson 2010]; 0.000028 mM for N-(4-bromophenyl)-2-[2-(1,3-thiazol-2-yl)-1H-benzimidazol-1-yl]acetamide (pH not specified in the publication, temperature not specified in the publication) [Macpherson 2010]; 0.00000066 mM for 1-(4-chloro-5-nitrocyclohexa-1,5-dien-1-yl)-3-(2-[3-[(1E)-N-hydroxyethanimidoyl]phenyl]propan-2-yl)urea (pH 8.0, 25°C) [Gorla 2012]; 0.0000008 mM for 1-[2-[3-(prop-1-en-2-yl)phenyl]propan-2-yl]-3-quinolin-7-ylurea (pH 8.0, 25°C) [Gorla 2012]; 0.0000009 mM for 1-(2-[3-[(1E)-N-hydroxyethanimidoyl]phenyl]propan-2-yl)-3-quinolin-7-ylurea (pH 8.0, 25°C) [Gorla 2012]; 0.0000005 mM for (2S)-2-[(3,4-dichlorophenyl)amino]-N-[2-(pyridin-4-yl)-1,3-benzoxazol-5-yl]propanamide (pH 8.0, 25°C) [Gorla 2013]; 0.000002 mM for 2-[(3,4-dichlorophenyl)amino]-N-[2-(pyridin-4-yl)-1,3-benzoxazol-5-yl]propanamide (pH 8.0, 25°C) [Gorla 2013]; 0.000014 mM for (2S)-2-[(1-naphthyl)amino]-N-[2-(pyridin-4-yl)-1,3-benzoxazol-5-yl]propanamide (pH 8.0, 25°C) [Gorla 2013]; 0.0000021 mM for N-naphthalen-2-yl-N'-[2-[3-(prop-1-en-2-yl)phenyl]propan-2-yl]urea (pH and temperature not specified in the publication) [Juvale 2019]; 0.000004 mM for 5-([[2-([1,1'-biphenyl]-3-yl)propan-2-yl]carbamoyl]amino)-2-chlorobenzamide (pH and temperature not specified in the publication) [Juvale 2019]; 0.0001 mM for (1H-naphtho[2,3-d]imidazol-2-yl)methyl 4-aminobenzoate (pH and temperature not specified in the publication) [Juvale 2019]; 0.0009 mM for 3-(1H-naphtho[2,3-d]imidazol-2-yl)propyl 4-aminobenzoate (pH and temperature not specified in the publication) [Juvale 2019]; 0.0012 mM for N-(4-methoxyphenyl)-2-[2-(1,3-thiazol-4-yl)-1H-benzimidazol-1-yl]acetamide (pH and temperature not specified in the publication) [Juvale 2019]; 0.0014 mM for 2-[(3-ethyl-4-oxo-3,4-dihydrothieno[3,2-d]pyrimidin-2-yl)sulfanyl]-N-(4-methoxyphenyl)acetamide (pH and temperature not specified in the publication) [Juvale 2019]
IC50 in Cryptosporidium parvum: 0.0016 mM for methyl 3-methyl-2-oxo-1,2-dihydroquinoline-4-carboxylate (pH and temperature not specified in the publication) [Juvale 2019]; 0.0016 mM for N-(4-methoxyphenyl)-2-(naphthalen-1-yl)acetamide (pH and temperature not specified in the publication) [Juvale 2019]; 0.0033 mM for N-(4-chlorophenyl)-2-phenoxypropanamide (pH and temperature not specified in the publication) [Juvale 2019]; 0.0054 mM for N-(4-methoxyphenyl)-2-(3-methyl-4-oxo-3,4-dihydrophthalazin-1-yl)acetamide (pH and temperature not specified in the publication) [Juvale 2019]
KM in Cryptosporidium parvum: 0.029 mM for inosine 5'-phosphate [Pimkin 2009a]; 0.15 mM for NAD+ [Pimkin 2009a]; 0.14 mM for NAD+ [Riera 2008]; 0.19 mM for acetylpyridine adenine dinucleotide [Riera 2008]; 0.14 mM for NAD+ (presence of 1 mM K+, pH 8.0, 25°C) [Riera 2011]; 0.19 mM for 3-acetylpyridine adenine dinucleotide (presence of 100 mM K+, pH 8.0, 25°C) [Riera 2011]; 0.22 mM for 3-acetylpyridine adenine dinucleotide (absence of K+, pH 8.0, 25°C) [Riera 2011]; 1.4 mM for NAD+ (absence of K+, pH 8.0, 25°C) [Riera 2011]; 2.4 mM for NAD+ (presence of 1 mM K+, pH 8.0, 25°C) [Riera 2011]; 0.01 mM for IMP (at pH 8.0 and 25°C) [Yu 2019]; 0.045 mM for NAD+ (at pH 8.0 and 25°C) [Yu 2019]
kcat in Cryptosporidium parvum: 3.3 s-1 for inosine 5'-phosphate [Pimkin 2009a]; 2.6 s-1 for NAD+ [Riera 2008]; 3 s-1 for acetylpyridine adenine dinucleotide [Riera 2008]; 0.16 s-1 for 3-acetylpyridine adenine dinucleotide (absence of K+, pH 8.0, 25°C) [Riera 2011]; 0.27 s-1 for NAD+ (absence of K+, pH 8.0, 25°C) [Riera 2011]; 0.8 s-1 for NAD+ (presence of 1 mM K+, pH 8.0, 25°C) [Riera 2011]; 2.6 s-1 for NAD+ (presence of 1 mM K+, pH 8.0, 25°C) [Riera 2011]; 3 s-1 for 3-acetylpyridine adenine dinucleotide (presence of 100 mM K+, pH 8.0, 25°C) [Riera 2011]; 3.2 s-1 for NAD+ (at pH 8.0 and 25°C) [Yu 2019]; 3.2 s-1 for IMP (at pH 8.0 and 25°C) [Yu 2019]
Function in Cryptosporidium parvum: substrate-binding siteinvolving Cys219 and Met302-Gly303, modelling, overview [Kim 2015]
Subunits in Cryptosporidium parvum: homotetramer (4 * 38459, sequence calculation) [Kim 2015]; IMPDH is a homotetramer with square-planar symmetry. The four active sites are located near the subunit interfaces. The IMP site is contained within a monomer, and the residues that contact IMP are strongly conserved among all IMPDHs [Kim 2015]
Molecular weight in Cryptosporidium parvum: 38459 Da [Kim 2015]
Crystal structure in Cryptosporidium parvum: hanging drop vapour diffusion method, to 3.2 A resolution, space group P21212. In complex with inhibitor N-(4-bromophenyl)-2-[2-(1,3-thiazol-2-yl)-1H-benzimidazol-1-yl]acetamide, to 2.8 A resolution. The thiazole ring of the inhibitor stacks against the purine ring of IMP perpendicularly, and the remainder of the inhibitor extends across the subunit interface into a pocket in the adjacent monomer, where the bromoaniline moiety interacts with Tyr358 from the adjacent subunit. This residue forms a hydrogen-bonding network involving Glu329, Ser354, Thr221, and possibly the amide nitrogen of N-(4-bromophenyl)-2-[2-(1,3-thiazol-2-yl)-1H-benzimidazol-1-yl]acetamide. Residues Ser22, Pro26, Gly357 of the adjacent subunit and Ala165 form the remainder of the inhibitor binding pocket. With the exception of Thr221, all of these residues are different in human IMPDHs [Macpherson 2010]; purified recombinant enzyme in complex with substrate IMP and inhibitor P131, sitting drop vapor diffusion method, mixing of 400 nl of 13.4 mg/ml protein in 20 mM HEPES, pH 8.0, 150 mM KCl, and 1.5 mM TCEP with 400 nl of reservoir solution containing 0.1 M bicine-NaOH, pH 9.0, and 20% PEG 6000, and equilibration against 0.134 ml of reservoir solution, at 16°C, X-ray diffraction structure determination and analysis at 2.053 A resolution, molecular replacement using the structure of CpIMPDH, PDB ID 3ffs, as search model, modelling [Kim 2015]
Cloning in Cryptosporidium parvum: expressed in Escherichia coli [Hedstrom 2009]; expression in Escherichia coli [Gorla 2013]; recombinant expression of N-terminally His-tagged enzyme in Escherichia coli strain BL21(DE3) [Kim 2015]; expressed in Escherichia coli BL21 cells [Yu 2019]
Purification in Cryptosporidium parvum: to more than 95% purity [Riera 2008]; recombnant enzyme [Macpherson 2010]; recombinant N-terminally His-tagged enzyme from Escherichia coli strain BL21(DE3) by nickel affinity chromatography, His6-tag cleavage using recombinant TEV protease, and additional nickel affinity chromatography to remove the protease, the uncut protein and the affinity tag, followed by dialysis [Kim 2015]; Ni-NTA Sepharose bead chromatography and Superdex 200 gel filtration [Yu 2019]
Application in Cryptosporidium parvum: drug development (1,2,3-triazole IMPDH inhibitors provide new tools for elucidating the role of IMPDH in Cryptosporidium parvum and may serve as potential therapeutics for treating cryptosporidiosis) [Maurya 2009]; drug development (the enzyme IMPDH is a promising target for the treatment of Cryptosporidium infections) [Kim 2015]
Names used in Cryptosporidium parvum: IMPDH [Pimkin 2009a, Riera 2008, Hedstrom 2009, Maurya 2009, Kim 2015, Lee 2020, Yu 2019, Omolabi 2021, Juvale 2019]; inosine 5'-monophosphate dehydrogenase [Pimkin 2009a, Hedstrom 2009, Maurya 2009, Kim 2015, Yu 2019, Juvale 2019]; inosine-5'-monophosphate dehydrogenase [Riera 2008]; inosine-5-monophosphate dehydrogenase [Lee 2020]; inosine monophosphate dehydrogenase [Omolabi 2021]

Protein in Escherichia coli: guaA strain PL 1068 [Lambden 1973]; studied in [Cooney 1983, Cooney 1987, Gilbert 1980, Powell 1973, Gilbert 1979, Krishnaiah 1975, Hedstrom 1999, McLean 2004, Pimkin 2008, Pimkin 2009a, Hedstrom 2009, Pimkin 2009b, Shu 2008, Gollapalli 2010]; wild type and guaA mutants [Lowe 1980]; derepressed mutant [Powell 1969]
Natural substrates and products in Escherichia coli: inosine 5'-phosphate + NAD+ + H2O -> xanthosine 5'-phosphate + NADH [Lowe 1980]; inosine 5'-phosphate + NAD+ + H2O => xanthosine 5'-phosphate + NADH [Krishnaiah 1975]; inosine 5'-phosphate + NAD+ + H2O -> xanthosine 5'-phosphate + NADH (rate-limiting step of the de novo guanine nucleotide biosynthesis) [McLean 2004]
Substrates and products in Escherichia coli: inosine 5'-phosphate + NAD+ + H2O -> xanthosine 5'-phosphate + NADH [Lambden 1973, Cooney 1983, Cooney 1987, Gilbert 1980, Powell 1973, Gilbert 1979, Krishnaiah 1975, McLean 2004]; IMP + thiazole-4-carboxamide adenine dinucleotide + H2O <=> XMP + reduced thiazole-4-carboxamide adenine dinucleotide + H+ [Cooney 1983]; inosine 5'-phosphate + NAD+ + H2O => xanthosine 5'-phosphate + NADH [Powell 1969]; the enzyme binds both RNA and DNA in vitro and in vivo [McLean 2004]; inosine 5'-phosphate + NAD+ -> xanthosine 5'-phosphate + NADH + H+ [Pimkin 2008]; inosine 5'-phosphate + NAD+ + H2O -> xanthosine 5'-phosphate + NADH + H+ [Pimkin 2009a, Hedstrom 2009, Pimkin 2009b, Shu 2008]; the CBS subdomain of IMPDH coordinately regulates the adenine and guanine nucleotide pool [Hedstrom 2009]
Cofactors in Escherichia coli: NAD+ [Lambden 1973, Cooney 1983, Gilbert 1980, Powell 1973, Lowe 1980, Gilbert 1979, Krishnaiah 1975, Powell 1969, McLean 2004, Pimkin 2009a, Hedstrom 2009, Pimkin 2009b]; thiazole-4-carboxamide adenine dinucleotide [Cooney 1983]; NAD+ (B-sided stereospecificity: 2-3H of IMP is transferred to pro-S position of carbon atom C-4 of the nicotinamide ring in NAD+) [Cooney 1987]; acetylpyridine-NAD+ (60% as effective as NAD+) [Powell 1969]; NADP+ (not) [Powell 1969]; thionicotinamide-NAD+ (5% as effective as NAD+) [Powell 1969]; NAD+ (dependent on) [Shu 2008]
Metals and ions in Escherichia coli: K+ (activation) [Powell 1973, Powell 1969]; K+ (activates) [Krishnaiah 1975, Hedstrom 2009]; Na+ (no effect) [Powell 1969]; NH4+ (activation) [Powell 1969]; K+ [Pimkin 2009a]; Cs+ (activates) [Hedstrom 2009]; NH4+ (activates) [Hedstrom 2009]
Activators (+) in Escherichia coli: glutathione [Powell 1973, Powell 1969]
Inhibitors (-) in Escherichia coli: GMP (competitive with respect to IMP and non competitive with respect to NAD+) [Lambden 1973]; dinucleotide analogs of NAD [Cooney 1983]; thiazole-4-carboxamide adenine dinucleotide (reversible inhibition) [Cooney 1983]; tiazofurin [Cooney 1983]; 5,5'-dithiobis(2-nitrobenzoate) [Gilbert 1980]; 6-Chloro-9-beta-D-ribofuranosylpurine 5 '-phosphate (covalent modification of the enzyme, total inactivation after 15 min at 0.01 mg/ml Cl-IMP, activity can be restored with 2-mercaptoethanol) [Gilbert 1980]; iodoacetamide [Gilbert 1980]; iodoacetate [Gilbert 1980]; methyl methanethiosulfonate [Gilbert 1980]; GMP (competitive with respect to IMP) [Lowe 1980]; GMP [Gilbert 1979, Powell 1969]; GMP (weak and competitive inhibition, strong binding, dissociation by 3 M urea) [Krishnaiah 1975]; ADP [Powell 1969]; AMP [Powell 1969]; ATP [Powell 1969]; GDP [Powell 1969]; GTP [Powell 1969]; Mg2+ (inhibits K+ activation) [Powell 1969]; p-chloromercuribenzoate [Powell 1969]; xanthosine 5'-phosphate [Powell 1969]; overview [Hedstrom 1999]; no enzyme inhibition by nucleic acids [McLean 2004]; 6-chloroinosine 5'-phosphate [Pimkin 2009a]; Ca2+ (competitive inhibition with respect to both K+ and NAD+) [Pimkin 2009a]; imidazo[4,5-e][1,4]diazapine [Pimkin 2009a]; Li+ (competitive inhibition with respect to both K+ and NAD+) [Pimkin 2009a]; Mg2+ (competitive inhibition with respect to both K+ and NAD+) [Pimkin 2009a]; mizoribine monophosphate [Pimkin 2009a]; Na+ (competitive inhibition with respect to both K+ and NAD+) [Pimkin 2009a]; P1-(thiazofurin-5'-yl)-P2-(adenosyl-5'-yl)-alpha,beta-methylene diphosphate [Pimkin 2009a]; 2-[2-(Z)-fluorovinyl]-inosine 5'-phosphate (is a time-dependent inactivator) [Hedstrom 2009]; EAD [Hedstrom 2009]; EICARMP [Hedstrom 2009]; imidazo[4,5-e][1,4]diazapine (fat base nucleotide, inosine 5'-phosphate but not NAD+ protects against inhibition) [Hedstrom 2009]; Li+ [Hedstrom 2009]; mizoribine [Hedstrom 2009]; Na+ [Hedstrom 2009]; Mycophenolic acid [Shu 2008]; 1H-naphtho[2,3-d]imidazol-2-ylmethyl 4-aminobenzoate (not inhibitory to wild-type) [Gollapalli 2010]; 2-[(3-ethyl-4-oxo-3,4-dihydrothieno[3,2-d]pyrimidin-2-yl)sulfanyl]-N-(4-methoxyphenyl)acetamide (not inhibitory to wild-type) [Gollapalli 2010]; 3-(1H-naphtho[2,3-d]imidazol-2-yl)propyl 4-aminobenzoate (not inhibitory to wild-type) [Gollapalli 2010]; methyl 3-methyl-2-oxo-1,2-dihydroquinoline-4-carboxylate (not inhibitory to wild-type) [Gollapalli 2010]; N-(4-methoxyphenyl)-2-(3-methyl-4-oxo-3,4-dihydrophthalazin-1-yl)acetamide (not inhibitory to wild-type) [Gollapalli 2010]
Inhibitors (-) in Escherichia coli: N-(4-methoxyphenyl)-2-[2-(1,3-thiazol-4-yl)-1H-benzimidazol-1-yl]acetamide (not inhibitory to wild-type) [Gollapalli 2010]; N-(naphthalen-2-yl)-2-[2-(pyridin-2-yl)-5,6-dihydro-1H-benzimidazol-1-yl]acetamide (not inhibitory to wild-type) [Gollapalli 2010]
Ki in Escherichia coli: 0.000123 mM for thiazole-4-carboxamide adenine dinucleotide (chemically synthesized thiazole-4-carboxamide adenine dinucleotide) [Cooney 1983]; 0.000226 mM for thiazole-4-carboxamide adenine dinucleotide (enzymatically synthesized thiazole-4-carboxamide adenine dinucleotide) [Cooney 1983]; 0.000345 mM for thiazole-4-carboxamide adenine dinucleotide (ex vivo thiazole-4-carboxamide adenine dinucleotide) [Cooney 1983]; inhibition kinetics [Krishnaiah 1975]; 0.092 mM for GMP [Krishnaiah 1975]; inhibition by purine nucleotides [Powell 1969]; 0.0005 mM for mizoribine monophosphate [Pimkin 2009a]; 0.0085 mM for P1-(thiazofurin-5'-yl)-P2-(adenosyl-5'-yl)-alpha,beta-methylene diphosphate [Pimkin 2009a]; 0.0000005 mM for mizoribine [Hedstrom 2009]; 0.00005 mM for imidazo[4,5-e][1,4]diazapine (IMPDH2) [Hedstrom 2009]; 0.001 mM for 2-[2-(Z)-fluorovinyl]-inosine 5'-phosphate [Hedstrom 2009]; 0.002 mM for EICARMP [Hedstrom 2009]; 0.027 mM for EAD [Hedstrom 2009]; 0.00002 mM for Mycophenolic acid [Shu 2008]
IC50 in Escherichia coli: 0.0000019 mM for N-(naphthalen-2-yl)-2-[2-(pyridin-2-yl)-5,6-dihydro-1H-benzimidazol-1-yl]acetamide (mutant S250A/L444Y, pH 8.0, 25°C) [Gollapalli 2010]; 0.0004 mM for 1H-naphtho[2,3-d]imidazol-2-ylmethyl 4-aminobenzoate (mutant S250A/L444Y, pH 8.0, 25°C) [Gollapalli 2010]; 0.0006 mM for N-(4-methoxyphenyl)-2-[2-(1,3-thiazol-4-yl)-1H-benzimidazol-1-yl]acetamide (mutant S250A/L444Y, pH 8.0, 25°C) [Gollapalli 2010]; 0.001 mM for 3-(1H-naphtho[2,3-d]imidazol-2-yl)propyl 4-aminobenzoate (mutant S250A/L444Y, pH 8.0, 25°C) [Gollapalli 2010]; 0.0011 mM for 2-[(3-ethyl-4-oxo-3,4-dihydrothieno[3,2-d]pyrimidin-2-yl)sulfanyl]-N-(4-methoxyphenyl)acetamide (mutant S250A/L444Y, pH 8.0, 25°C) [Gollapalli 2010]; 0.0018 mM for methyl 3-methyl-2-oxo-1,2-dihydroquinoline-4-carboxylate (mutant S250A/L444Y, pH 8.0, 25°C) [Gollapalli 2010]; 0.0023 mM for N-(4-methoxyphenyl)-2-(3-methyl-4-oxo-3,4-dihydrophthalazin-1-yl)acetamide (mutant S250A/L444Y, pH 8.0, 25°C) [Gollapalli 2010]

References:
[Lambden 1973] Lambden, P.R.; Drabble, W.T. Inosine 5-monophosphate dehydrogenase of Escherichia coli K12: the nature of the inhibition by guanosine 5-monophosphate (1973), Biochem. J., 133, 607-608.
[Cooney 1983] Cooney, D.A.; Jayaram, H.N.; Glazer, R.I.; Kelley, J.A.; Marquez, V.E.; Gebeyehu, G.; Van Cott, A.C.; Zwelling, L.A.; Johns, D.G. Studies on the mechanism of action of tiazofurin metabolism to an analog of NAD with potent IMP dehydrogenase-inhibitory activity (1983), Adv. Enzyme Regul., 21, 271-303.
[Cooney 1987] Cooney, D.; Hamel, E.; Cohen, M.; Kang, G.J.; Dalal, M.; Marquez, V. A simple method for the rapid determination of the stereospecificity of NAD-dependent dehydrogenases applied to mammalian IMP dehydrogenase and bacterial NADH peroxidase (1987), Biochim. Biophys. Acta, 916, 89-93.
[Gilbert 1980] Gilbert, H.J.; Drabble, W.T. Active-site modification of native and mutant forms of inosine 5-monophosphate dehydrogenase from Escherichia coli K12 (1980), Biochem. J., 191, 533-541.
[Powell 1973] Powell, G.F. Subunit structure of inosinic acid dehydrogenase from Escherichia coli (1973), Biochemistry, 12, 1592-1595.
[Lowe 1980] Lowe, C.R.; Hans, M.; Spibey, N.; Drabble, W.T. The purification of inosine 5-monophosphate dehydrogenase from Escherichia coli by affinity chromatography on immobilized Procion dyes (1980), Anal. Biochem., 104, 23-28.
[Gilbert 1979] Gilbert, H.J.; Lowe, C.R.; Drabble, W.T. Inosine 5-monophosphate dehydrogenase of Escherichia coli. Purification by affinity chromatography, subunit structure and inhibition by guanosine 5-monophosphate (1979), Biochem. J., 183, 481-494.
[Krishnaiah 1975] Krishnaiah, K.V. Inosinic acid 5-monophosphate dehydrogenase of Escherichia coli: purification by affinity chromatography and some properties (1975), Arch. Biochem. Biophys., 170, 567-575.
[Powell 1969] Powell, G.; Rajagopalan, K.V.; Handler, P. Rajagopalan KV, Handler P: Purification and properties of inosinic acid dehydrogenase from Escherichia coli (1969), J. Biol. Chem., 244, 4793-4797.
[Hedstrom 1999] Hedstrom, L. IMP dehydrogenase: Mechanism of action and inhibition (1999), Curr. Med. Chem., 6, 545-560.
[McLean 2004] McLean, J.E.; Hamaguchi, N.; Belenky, P.; Mortimer, S.E.; Stanton, M.; Hedstrom, L. Inosine 5'-monophosphate dehydrogenase binds nucleic acids in vitro and in vivo (2004), Biochem. J., 379, 243-251.
[Pimkin 2008] Pimkin, M.; Markham, G.D. The CBS subdomain of inosine 5-monophosphate dehydrogenase regulates purine nucleotide turnover (2008), Mol. Microbiol., 68, 342-359.
[Pimkin 2009a] Pimkin, M.; Markham, G. Inosine 5-monophosphate dehydrogenase (2009), Adv. Enzymol. Relat. Areas Mol. Biol., 76, 1-53.
[Riera 2008] Riera, T.V.; Wang, W.; Josephine, H.R.; Hedstrom, L. A kinetic alignment of orthologous inosine-5-monophosphate dehydrogenases (2008), Biochemistry, 47, 8689-8696.
[Hedstrom 2009] Hedstrom, L. IMP dehydrogenase: Structure, mechanism, and inhibition (2009), Chem. Rev., 109, 2903-2928.
[Pimkin 2009b] Pimkin, M.; Pimkina, J.; Markham, G.D. A regulatory role of the Bateman domain of IMP dehydrogenase in adenylate nucleotide biosynthesis (2009), J. Biol. Chem., 284, 7960-7969.
[Maurya 2009] Maurya, S.K.; Gollapalli, D.R.; Kirubakaran, S.; Zhang, M.; Johnson, C.R.; Benjamin, N.N.; Hedstrom, L.; Cuny, G.D. Triazole inhibitors of Cryptosporidium parvum inosine 5-monophosphate dehydrogenase (2009), J. Med. Chem., 52, 4623-4630.
[Shu 2008] Shu, Q.; Nair, V. Inosine monophosphate dehydrogenase (IMPDH) as a target in drug discovery (2008), Med. Res. Rev., 28, 219-232.
[Gollapalli 2010] Gollapalli, D.R.; Macpherson, I.S.; Liechti, G.; Gorla, S.K.; Goldberg, J.B.; Hedstrom, L. Structural determinants of inhibitor selectivity in prokaryotic IMP dehydrogenases (2010), Chem. Biol., 17, 1084-1091.
[Macpherson 2010] Macpherson, I.S.; Kirubakaran, S.; Gorla, S.K.; Riera, T.V.; DAquino, J.A.; Zhang, M.; Cuny, G.D.; Hedstrom, L. The structural basis of Cryptosporidium-specific IMP dehydrogenase inhibitor selectivity (2010), J. Am. Chem. Soc., 132, 1230-1231.
[Riera 2011] Riera, T.V.; Zheng, L.; Josephine, H.R.; Min, D.; Yang, W.; Hedstrom, L. Allosteric activation via kinetic control: potassium accelerates a conformational change in IMP dehydrogenase (2011), Biochemistry, 50, 8508-8518.
[Johnson 2013] Johnson, C.R.; Gorla, S.K.; Kavitha, M.; Zhang, M.; Liu, X.; Striepen, B.; Mead, J.R.; Cuny, G.D.; Hedstrom, L. Phthalazinone inhibitors of inosine-5-monophosphate dehydrogenase from Cryptosporidium parvum (2013), Bioorg. Med. Chem. Lett., 23, 1004-1007.
[Gorla 2012] Gorla, S.K.; Kavitha, M.; Zhang, M.; Liu, X.; Sharling, L.; Gollapalli, D.R.; Striepen, B.; Hedstrom, L.; Cuny, G.D. Selective and potent urea inhibitors of cryptosporidium parvum inosine 5-monophosphate dehydrogenase (2012), J. Med. Chem., 55, 7759-7771.
[Gorla 2013] Gorla, S.K.; Kavitha, M.; Zhang, M.; Chin, J.E.; Liu, X.; Striepen, B.; Makowska-Grzyska, M.; Kim, Y.; Joachimiak, A.; Hedstrom, L.; Cuny, G.D. Optimization of benzoxazole-based inhibitors of Cryptosporidium parvum inosine 5-monophosphate dehydrogenase (2013), J. Med. Chem., 56, 4028-4043.
[Kim 2015] Kim, Y.; Makowska-Grzyska, M.; Gorla, S.K.; Gollapalli, D.R.; Cuny, G.D.; Joachimiak, A.; Hedstrom, L. Structure of Cryptosporidium IMP dehydrogenase bound to an inhibitor with in vivo antiparasitic activity (2015), Acta Crystallogr. Sect. F, 71, 531-538.
[Lee 2020] Lee, S.; Ku, A.F.; Vippila, M.R.; Wang, Y.; Zhang, M.; Wang, X.; Hedstrom, L.; Cuny, G.D. Mycophenolic anilides as broad specificity inosine-5-monophosphate dehydrogenase (IMPDH) inhibitors (2020), Bioorg. Med. Chem. Lett., 30, 127543 .
[Yu 2019] Yu, R.; Kim, Y.; Maltseva, N.; Braunstein, P.; Joachimiak, A.; Hedstrom, L. Oxanosine monophosphate is a covalent inhibitor of inosine 5'-monophosphate dehydrogenase (2019), Chem. Res. Toxicol., 32, 456-466 .
[Omolabi 2021] Omolabi, K.F.; Iwuchukwu, E.A.; Agoni, C.; Olotu, F.A.; Soliman, M.E.S. A probable means to an end exploring P131 pharmacophoric scaffold to identify potential inhibitors of Cryptosporidium parvum inosine monophosphate dehydrogenase (2021), J. Mol. Model., 27, 35 .
[Juvale 2019] Juvale, K.; Shaik, A.; Kirubakaran, S. Inhibitors of inosine 5'-monophosphate dehydrogenase as emerging new generation antimicrobial agents (2019), MedChemComm, 10, 1290-1301 .